PSMA1 (proteasome (prosome, macropain) subunit, alpha type, 1)
Signalling relations curated in SPIKE. Organism: Homo sapiens.

- Interacts with: TRAF6 (Y2H) [PMID 14743216, 17145710]; TFE3 (Y2H) [PMID 17145710]; CCDC85B (Y2H) [PMID 16189514]; DLEU1 (IP) [PMID 16169070, 16713569]; THUMPD1 (IP) [PMID 16713569]; ATG5 (Y2H) [PMID 17145710, 17353931]; CAT (IP) [PMID 16713569]; MTHFR (IP) [PMID 16713569]; ACTR6 (Y2H) [PMID 17145710, 17353931]; TSC22D4 (IP) [PMID 16189514, 16713569]; EPB41 (Y2H) [PMID 17145710, 17353931]; MPG (Y2H) [PMID 17145710, 17353931]; NMI (IP) [PMID 16189514, 16713569]; NECAB2 (IP) [PMID 16189514, 16713569]; EIF2B1 (IP) [PMID 16713569]; KRT15 (IP) [PMID 16189514, 16713569]; GABARAPL2 (Y2H) [PMID 17145710, 17353931]; VIM (IP) [PMID 16189514, 16713569]; UBXN2B (Y2H) [PMID 16189514]; IKBKE (Y2H) [PMID 17145710, 17353931]; TNIK (Y2H) [PMID 17145710]; PAK2 (Y2H) [PMID 17145710, 17353931]; RAD54B (IP) [PMID 16189514, 16713569]; PSMD6 (Y2H) [PMID 17145710, 17353931]; COIL (IP) [PMID 16713569]
- Interacts with: PSMD13 (IP) [PMID 17353931]; PSMB2 (Y2H) [PMID 17145710]; PSMA7 (IP) [PMID 14733938, 15225636, 16713569]; PSMB1 (IP) [PMID 16713569]; PSMB4 (IP) [PMID 16713569]; PSMA5 (IP) [PMID 16713569]; PSMA6 (IP) [PMID 16713569]; PSMA2 (IP) [PMID 16713569]; PSMA3 (IP) [PMID 14733938, 16713569]; PSMA4 (IP) [PMID 15225636, 16713569]; TIMM50 (IP) [PMID 16713569]; PSMB10 (Y2H) [PMID 14733938, 17145710]; NAA10 (Y2H) [PMID 19060904]; KLHL8 (IP) [PMID 16713569]; CCNH (IP) [PMID 16189514, 16713569]; HSD17B14 (Y2H) [PMID 19060904]; MCC (Y2H) [PMID 17145710]; LDOC1 (Y2H) [PMID 19060904]; HLA-B (Y2H) [PMID 17145710, 17353931]; MCM6 (IP) [PMID 16189514, 16713569]; CALCOCO2 (Y2H) [PMID 16189514, 17145710]; KCTD17 (IP) [PMID 16189514, 16713569]; FTSJ1 (Y2H) [PMID 17145710, 17353931]; PLK1 (IP) [PMID 16713569]; DDX39B (IP) [PMID 16713569]
- Interacts with: MTUS2 (Y2H) [PMID 19060904]